Drug: Palacaparib (USAN/INN)
KEGG drug D13366

Properties
Formula: C21H22F2N6O2
Exact mass: 428.1772
Mol weight: 428.43

Efficacy
Antineoplastic, PARP1 inhibitor

Targets
PARP1

Pathways of the targets
Base excision repair (hsa03410)
NF-kappa B signaling pathway (hsa04064)
Apoptosis (hsa04210)
Necroptosis (hsa04217)

Classification
Target-based classification of drugs > Enzymes > Transferases (EC2) > Pentosyltransferases > PARP1

Comment
Treatment of advanced solid tumors

Cross-references
CAS: 2756333-39-6
PubChem: 530451565
